Organisms with evidence: Solanum habrochaites, Chrysosplenium americanum
Source: MetaCyc

Steps:
1. S-adenosyl-L-methionine + 3-O-methylquercetin => S-adenosyl-L-homocysteine + 3,7-dimethylquercetin (EC 2.1.1.82)
   enzyme: 3-methylquercetin 7-O-methyltransferase [Solanum habrochaites], encoded by MOMT2 (F2YTN5)
   enzyme: 3-O-methylquercetin 7-O-methyltransferase, gene not recorded; inhibited by Zn2+, Cu2+, Co2+, Ca2+, N-ethylmaleimide, S-adenosyl-L-homocysteine (noncompetitive), 3,7-dimethylquercetin (noncompetitive), p-chloromercuribenzoate
2. S-adenosyl-L-methionine + 3,7-dimethylquercetin => H+ + 3,7,4'-trimethylquercetin + S-adenosyl-L-homocysteine (EC 2.1.1.83)
   enzyme: 3,7-dimethylquercetin 4'-O-methyltransferase, gene not recorded (protein 3,7dimethylquercetin/quercetagetin 4'-O-methyltransferase); inhibited by 3,7,4'-trimethylquercetin (noncompetitive), N-ethylmaleimide, S-adenosyl-L-homocysteine (uncompetitive), p-chloromercuribenzoate
3. 3,7,4'-trimethylquercetin + oxygen + NADPH + H+ => 2'-hydroxy 3,7,4'-trimethylquercetin + NADP+ + H2O (EC 1.14.13.-)
   enzyme: 3,7,4'-trimethylquercetin 2'-monooxygenase, gene not recorded
4. UDP-α-D-glucose + 2'-hydroxy 3,7,4'-trimethylquercetin => 3,7,4'-trimethylquercetin 2'-O-β-D-glucoside + UDP + H+ (EC 2.4.1.-)
   enzyme: 2'-hydroxy 3,7,4'-trimethylquercetin 2'-O-glucosyltransferase, gene not recorded (protein flavonol 2'-O-glucosyltransferase); inhibited by Zn2+, 3,7,4'-trimethylquercetin 2'-O-β-D-glucoside (noncompetitive), Cu2+, mercuriphenyl acetate, N-ethylmaleimide, p-chloromercuribenzoate, Fe2+
5. S-adenosyl-L-methionine + 3,7,4'-trimethylquercetin 2'-O-β-D-glucoside => 3,7,3',4'-tetramethylquercetin 2'-O-β-D-glucoside + H+ + S-adenosyl-L-homocysteine (EC 2.1.1.-)
   enzyme: 3,7,4'trimethylquercetin 2'-O-glucoside 3'-O-methyltransferase, gene not recorded (protein methyl-quercetin/quercetagetin glucoside 2'/3'-Omethyltransferase); inhibited by Zn2+, mercuriphenyl acetate, N-ethylmaleimide
6. S-adenosyl-L-methionine + 2'-hydroxy 3,7,4'-trimethylquercetin => 2'-hydroxy 3,7,3',4'-tetramethylquercetin + S-adenosyl-L-homocysteine + H+ (EC 2.1.1.-)
   enzyme: 2'-hydroxy-3,7,4'-trimethylquercetin 3'-O-methyltransferase [Chrysosplenium americanum], encoded by fomt1 (Q42654); inhibited by p-chloromercuribenzoate, Ni2+
   follows step 3
7. UDP-α-D-glucose + 2'-hydroxy 3,7,3',4'-tetramethylquercetin => 3,7,3',4'-tetramethylquercetin 2'-O-β-D-glucoside + UDP + H+ (EC 2.4.1.-)
   enzyme: 2'-hydroxy 3,7,3',4'-tetramethylquercetin 2'-O-glucosyltransferase, gene not recorded (protein flavonol 2'-O-glucosyltransferase); inhibited by Cu2+, Zn2+, 3,7,3',4'-tetramethylquercetin 2'-O-β-D-glucoside (noncompetitive), mercuriphenyl acetate, p-chloromercuribenzoate, N-ethylmaleimide, Fe2+
8. 3,7,4'-trimethylquercetin + 2-oxoglutarate + oxygen => 3,7,4'-trimethylquercetagetin + succinate + CO2 (EC 1.14.11.-)
   enzyme: 3,7,4'-trimethylquercetin 6-hydroxylase [Chrysosplenium americanum], encoded by F6H (Q5MQ84); inhibited by 3,7,4'-trimethylquercetagetin (noncompetitive), EDTA
   follows step 2
9. S-adenosyl-L-methionine + 3,7,4'-trimethylquercetin => 3,7,3',4'-tetramethylquercetin + S-adenosyl-L-homocysteine + H+ (EC 2.1.1.-)
   enzyme: 3,7,4'-trimethylquercetin 3'-O-methyltransferase [Chrysosplenium americanum], encoded by fomt1 (Q42654); inhibited by p-chloromercuribenzoate, Ni2+
   follows step 2

Genes (3): MOMT2, fomt1, F6H

The pathway described above is: polymethylated quercetin glucoside biosynthesis I - quercetin series (Chrysosplenium)

Identifier: PWY-7150
Pathway class: Flavonol Biosynthesis
Part of: superpathway of polymethylated quercetin/quercetagetin glucoside biosynthesis (Chrysosplenium)
Linked pathways: 3-O-methylquercetin -> methylquercetin biosynthesis; 3,7,4'-trimethylquercetagetin -> polymethylated quercetin glucoside biosynthesis II-quercetagetin series (Chrysosplenium); 3,7-dimethylquercetin -> polymethylated quercetin glucoside biosynthesis II-quercetagetin series (Chrysosplenium)
Expected taxonomic range: Gunneridae
Expected taxonomic range: Gunneridae
